3,4-dihydroxyphenylglycol
Mus musculus, Comparative Toxicogenomics Database, MeSH C010117

Interactions in context:
- MGLL protein affects the susceptibility to 3,4-dihydroxyphenylglycol (PMID 21911610)

Effects on cell and tissue processes:
- 3,4-dihydroxyphenylglycol results in increased G protein-coupled glutamate receptor signaling pathway, in Hippocampus, Neurons, Cells, Cultured (PMID 29669714)
- [3,4-dihydroxyphenylglycol results in increased presynaptic modulation of chemical synaptic transmission] which results in increased negative regulation of excitatory postsynaptic potential, in Hippocampus, Neurons, Cells, Cultured (PMID 29669714)
- Cannabidiol inhibits the reaction [[3,4-dihydroxyphenylglycol results in increased presynaptic modulation of chemical synaptic transmission] which results in increased negative regulation of excitatory postsynaptic potential], in Hippocampus, Neurons, Cells, Cultured (PMID 29669714)
- 3,4-dihydroxyphenylglycol results in increased presynaptic modulation of chemical synaptic transmission, in Hippocampus, Neurons, Cells, Cultured (PMID 29669714)
- Cannabidiol inhibits the reaction [3,4-dihydroxyphenylglycol results in increased presynaptic modulation of chemical synaptic transmission], in Hippocampus, Neurons, Cells, Cultured (PMID 29669714)
